Curated chemical-gene interactions, Comparative Toxicogenomics Database
Organism: Homo sapiens

The compound affects the localization of protein:
- AR (PMID 28478275)

Interactions in context:
- the compound binds to and results in increased activity of AR protein (PMID 28478275)

Compound: methenolone enanthate (MeSH C028758)
